Pathway: dUMP biosynthesis
Organism: Escherichia coli (strain K12)

Class: Pyrimidine metabolism

Sub-pathway: dUMP from dCTP (dUTP route)
Step 1 of 2: dCTP deaminase, gene dcd (b2065), UniProt P28248, EC 3.5.4.13
  dCTP + H2O + H(+) = dUTP + NH4(+) [RHEA:22680] PMID:1324907, PMID:15539408, PMID:17651436, PMID:17996716
  Regulation: Inhibited by dTTP, which binds to the active site and stabilizes the inactive form of the enzyme (PubMed:17651436). Inhibited by inorganic phosphate (PubMed:15539408).
  Evidence for the pathway: experimental (PMID:1324907)
Step 2 of 2: Deoxyuridine 5'-triphosphate nucleotidohydrolase, gene dut (b3640), UniProt P06968, EC 3.6.1.23
  dUTP + H2O = dUMP + diphosphate + H(+) [RHEA:10248] PMID:9261872
  Cofactors: Mg(2+)
  Location: Cytoplasm
